Organism: Homo sapiens
Source: PhosphoSitePlus regulatory sites

Modified sites with a known effect (1):
- S315 phosphorylation: PNFGRTQsSDSAYV_ | function: molecular association, regulation | protein binding: PSD-95 (disrupted) | PMID 33110101

Protein: GJD2 (gap junction protein delta 2)
Protein type: Cell adhesion; Channel, misc.; Membrane protein, integral; Membrane protein, multi-pass
UniProt: Q9UKL4
